Hoxa7: innate immunity interactions
Curated in InnateDB. Organism: Mus musculus.

- Pcgf2 (Mel-18) physically associates with the Hoxa7 promoter (physical association; Hoxa7 DNA). chromatin immunoprecipitation assay, T-helper 2 cell, PMID 21624129
- Pcgf2 physically associates with Hoxa7 promoter (physical association; Hoxa7 DNA). chromatin immunoprecipitation assay, T-helper 2 cell, spleen, PMID 21624129